Dehydroepiandrosterone
Oryctolagus cuniculus, Comparative Toxicogenomics Database, MeSH D003687

Interactions in context:
- DHRS11 protein results in increased reduction of Dehydroepiandrosterone (PMID 30926317)
